SRGN (serglycin)
Signalling relations curated in SPIKE. Organism: Homo sapiens.

Interacts with: UBQLN4 (IP) [PMID 16713569]; GZMB (IP) [PMID 11911826, 16713569]; ALB (IP) [PMID 16713569]; SGTA (IP) [PMID 16189514, 16713569]; CD44 (IP) [PMID 16713569]; CCL3 (IP) [PMID 16713569]; PF4 (IP) [PMID 16713569]; PRF1 (IP) [PMID 11911826]